# geranylgeranyl transferase type-2 subunit alpha
KEGG ortholog K14050
Symbol: RABGGTA
EC: 2.5.1.60

Functional classification:
- KEGG Orthology (KO) > Brite Hierarchies > Protein families: metabolism > Prenyltransferases
- KEGG Orthology (KO) > Brite Hierarchies > Protein families: genetic information processing > Membrane trafficking
- Enzymes > 2. Transferases > 2.5  Transferring alkyl or aryl groups, other than methyl groups > 2.5.1  Transferring alkyl or aryl groups, other than methyl groups (only sub-subclass identified to date) > 2.5.1.60  protein geranylgeranyltransferase type II
- Prenyltransferases > Protein prenylation > Rab geranylgeranyltransferase
- Membrane trafficking > Exocytosis > Small GTPases and associated proteins > Rab associated proteins
- Membrane trafficking > Endosome - Lysosome transport > Rab GTPases and associated proteins > Rab associated proteins

Genes in model organisms:
- Homo sapiens (human): RABGGTA
- Mus musculus (house mouse): Rabggta
- Drosophila melanogaster (fruit fly): RabGGTa
- Caenorhabditis elegans (nematode): M57.2
- Saccharomyces cerevisiae (budding yeast): BET4
- Arabidopsis thaliana (thale cress): RGTA1, RGTA2
- Rattus norvegicus (rat): Rabggta
- Danio rerio (zebrafish): rabggta
- Schizosaccharomyces pombe (fission yeast): bet4
- Oryza sativa japonica (Japanese rice): 4341838

Cross-references:
- GO: 0004663

References:
- Farnsworth CC et al. Rab geranylgeranyl transferase catalyzes the geranylgeranylation of adjacent cysteines in the small GTPases Rab1A, Rab3A, and Rab5A. Proc Natl Acad Sci U S A 91:11963-7 (1994) PMID:7991565
